MNXR146918: long-chain-fatty-acid:CoA ligase (AMP-forming)

Reaction: diphosphate + a long-chain fatty acyl-CoA + AMP = ATP + Long-chain fatty acid + CoA
Not balanced or not checked.
Compounds:
- diphosphate (MNXM11; chebi:33019), HO7P2, charge -3, SMILES [H]OP(=O)([O-])OP(=O)([O-])[O-]
- a long-chain fatty acyl-CoA (MNXM146118; chebi:83139), C22H31N7O17P3S*, charge -4, SMILES [*]C(=O)SCCNC(=O)CCNC(=O)[C@H](O)C(C)(C)COP(=O)([O-])OP(=O)([O-])OC[C@H]1O[C@@H](N2C=NC3=C2N=CN=C3N)[C@H](O)[C@@H]1OP(=O)([O-])[O-]
- AMP (MNXM728294; chebi:456215), C10H12N5O7P, charge -2, SMILES NC1=NC=NC2=C1N=CN2[C@@H]1O[C@H](COP(=O)([O-])[O-])[C@@H](O)[C@H]1O
- ATP (MNXM3; chebi:30616), C10H12N5O13P3, charge -4, SMILES NC1=NC=NC2=C1N=CN2[C@@H]1O[C@H](COP(=O)([O-])OP(=O)([O-])OP(=O)([O-])[O-])[C@@H](O)[C@H]1O
- Long-chain fatty acid (MNXM726858; keggC:C00638), C3H5O2*, charge 0, SMILES [*]CCC(=O)O
- CoA (MNXM727276; chebi:57287), C21H32N7O16P3S, charge -4, SMILES CC(C)(COP(=O)([O-])OP(=O)([O-])OC[C@H]1O[C@@H](N2C=NC3=C2N=CN=C3N)[C@H](O)[C@@H]1OP(=O)([O-])[O-])[C@@H](O)C(=O)NCCC(=O)NCCS
EC numbers: 6.2.1.3 (long-chain-fatty-acid--CoA ligase)

The same reaction in each source database:
- KEGG R00390 (long-chain-fatty-acid:CoA ligase (AMP-forming)): ATP + Long-chain fatty acid + CoA <=> AMP + Diphosphate + Long-chain acyl-CoA
